Reaction: NADP(+) (MNXM5) + abieta-7,13-dien-18-ol (MNXM731892) = dehydroabietadienal (MNXM734770) + NADPH (MNXM738702)
Not balanced or not checked.

The same reaction in each source database:
- ModelSEED: NADP + Abietol = NADPH + 3 H+ + dehydroabietadienal

Names: alcohol dehydrogenase [NAD(P)+]; ALCOHOL-DEHYDROGENASE-NADP+-RXN.c.metaexp.CPD-8691_CPD-8724_NADP_NADPH; alcohol dehydrogenase [NAD(P)]; alcohol:NAD(P)+ oxidoreductase; aldehyde reductase (NADPH/NADH); retinal reductase; alcohol dehydrogenase [NAD(P)(+)]
EC numbers: 1.1.1.71 (alcohol dehydrogenase [NAD(P)(+)])
Source identifiers: ModelSEED rxn36232
MetaNetX MNXR181558
